# CD320
Organism: Homo sapiens

Complexes listed under this subunit:
TCN2 x2, CD320 x2 [PDB; PDB:7qbf, PDB:4zrp, PDB:7qbd, PDB:7qbg, PDB:4zrq, PDB:7qbe]